Caption: Putative biosynthetic pathway of 119 and its intermediates. The bold arrows represent the preferred pathway and dashed lines represented other possible reaction steps [,,].
Paper: Bright Side of Fusarium oxysporum: Secondary Metabolites Bioactivities and Industrial Relevance in Biotechnology and Nanotechnology. Sabrin R. M. Ibrahim, et al. J Fungi (Basel). 2021 Nov;7(11):943. PMC8625159, SF3
Pathway figure: Bright Side of Fusarium oxysporum: Secondary Metabolites Bioactivities and Industrial Relevance in Biotechnology and Nanotechnology
